Pathway figure: MicroRNA (miR)‐302/367 family participates in networks that regulate cancer hallmarks
Paper: Application of the microRNA‐302/367 cluster in cancer therapy. Jiajia Liu, et al. Cancer Sci. 2020 Apr;111(4):1065-1075. PMC7156871, F3
Automatic matches of the figure's words to Homo sapiens gene names (unchecked): MIR367, LATS2, EGFR, RYR3, RAB23, IGF1R, CXCR4, AKT1, AKT2, DCUN1D1, SDC1, MCL1, CDK1, ZEB1, BAX, E2F3, CCND1, CCND2, NR2F2, CDH5, MTDH, MICA, MICB
Automatic matches of the figure's words to Mus musculus gene names (unchecked): Lats2, Egfr, Ryr3, Rab23, Cxcr4, Akt1, Akt2, Dcun1d1, Sdc1, Mcl1, Cdk1, Zeb1, Bax, E2f3, Ccnd1, Ccnd2, Nr2f2, Cdh5, Mtdh

Caption: MicroRNA (miR)‐302/367 family participates in networks that regulate cancer hallmarks. Most members of the miR‐302/367 cluster inhibit the proliferation of tumor cells, but some contrary conclusions have been reached. The AKT signaling pathway plays an important role in regulating cell stemness and proliferation. In addition to stemness, cytostasis, and differentiation circuits, P21 and cyclin D (CCND) are involved in the regulation of cancer cell proliferation. Cancer cells show the classic hallmarks, including activation of invasion and metastasis, evasion of cell death and senescence, angiogenesis, the evasion of growth suppression and protumorigenic inflammation, as well as additional properties, such as chemotherapy/radiochemotherapy resistance. Some molecules, such as metadherin‐2 (MTDH2), nuclear receptor subfamily 2 group F member 2 (NR2F2), large tumor suppressor kinase 2 (LATS2), and Yes‐associated transcriptional regulator (YAP), contribute to multiple signaling interactions. Dual contributions are orchestrated and maintained by multiple signaling interactions, of which only a subset is illustrated. ATRA, All‐trans retinoic acid; BCRP, ATP binding cassette subfamily G member 2; CCND, cyclin D; CDK, cyclin‐dependent kinase; CXCR4, C‐X‐C chemokine receptor type 4; DCUN1D1, cullin neddylation 1 domain containing 1; E2F3, E2 transcription factor 3; EGFR, epidermal growth factor recptor; ER, estrogen receptor; ErbB4, Receptor tyrosine‐protein kinase erbB‐4; GSK‐3β, glycogen synthase kinase‐3β; IGF‐1R, insulin‐like growth factor 1 receptor; IL‐8, interleukin‐8; ITGAV, Integrin alpha‐V; Klf2, Kruppel like factor 2; Mcl‐1, myeloid cell leukemia sequence 1; MEKK, MAP/ERK kinase kinase 1; MICA/B, major histocompatibility complex class I chain‐related chain‐related proteins A and B; P‐gp, P‐glycoprotein; RAB23, Ras‐related protein 23; SDC1, syndecan 1; VE‐cadherin, vascular E‐cadherin; ZEB1, zinc finger E‐boxbinding 1
